Organism: Schizosaccharomyces pombe 972h-
Assembly: Heteroheptamer

Components:
- rfc3 (Replication factor C subunit 3, UniProt O14003), 1 copy
- rfc4 (Replication factor C subunit 4, UniProt O94449), 1 copy
- rfc5 (Replication factor C subunit 5, UniProt O94697), 1 copy
- dcc1 (Sister chromatid cohesion protein dcc1, UniProt Q09732), 1 copy
- rfc2 (Replication factor C subunit 2, UniProt Q09843), 1 copy
- ctf8 (Chromosome transmission fidelity protein 8, UniProt Q65ZA6), 1 copy
- ctf18 (Chromosome transmission fidelity protein 18, UniProt Q9USQ1), 1 copy

Evidence: biological system reconstruction evidence based on inference from background scientific knowledge used in manual assertion (ECO:0005547)
References: PMID 38669181, PMID 20505337, PMID 16040599

Complex: DNA replication factor C complex, ctf18 variant
Complex Portal accession: CPX-26445
Also called: RLC, RFC-like complex; C16orf41 - replication factor C-like complex; CTF18-RFC-like complex; CHTF18-RFC, Alternative proliferating cell nuclear antigen (PCNA) clamp-loading complex

DNA-dependent ATPase clamp-loader complex specific for leading strand DNA synthesis but also establishing cohesion between sister chromatids. Binds the leading strand DNA pol2 (P87154) which stimulates the complex to load DNA polymerase processivity factor PCNA (Q03392, CPX-547) onto primed and gapped leading strand DNA in an ATP-dependent manner.

Properties: Loads PCNA onto the 3-prime end of a primer-template junctions. ctf18-RFC's low loading activity is thought to be conferred by the high mobility of the ATPase module and the collar domain of ctf18. However, dcc1 and ctf8 are thought to enable the loader to interact with pol2, increasing the local concentration of ctf18-RFC at sites of leading strand synthesis.

Gene Ontology: chromatin binding (GO:0003682); nucleus (GO:0005634); DNA replication (GO:0006260); Ctf18 RFC-like complex (GO:0031390); ATP hydrolysis activity (GO:0016887); DNA clamp loader activity (GO:0003689)